Caption: Proposed Esterification Pathway
Paper: Synthesis of 2-epi-Amphidinolide E. Porino Va, et al. Org Lett. ;9(2):307-310. PMC2593877, F2
Pathway figure: Proposed Esterification Pathway
